Diagram depicting 3 simple pathways of miR-146-5p modulation of cancer phenotypes
MiR-146a/b: a family with shared seeds and different roots. Mark R. Paterson, et al. Physiol Genomics. 2017 Apr 1;49(4):243-252. PMC5407182, F3

Diagram depicting 3 simple pathways of miR-146-5p modulation of cancer phenotypes. The previously discussed NF-κB signaling pathway has been shown to be induce the metastatic phenotype of various breast cancer cells. Increased expression of miR-146a/b acts to block NF-κB signaling and thus reduces this metastatic potential. miR-146b also fine-tunes the cell’s response to growth factor stimulus in a cancer setting. Platelet-derived growth factor increases expression of miR-146b, which subsequently blocks epidermal growth factor receptor (EGFR) signaling thereby halting metastatic growth. When miR-146a is lost due to a chromosomal abnormality (5q syndrome), aberrant expression of tumor necrosis factor receptor-associated factor 6 (TRAF6) induces NF-κB signaling and increases cancer susceptibility.

Text mining of the figure suggests these Homo sapiens genes: TRAF6, REL, EGFR, NFKB1, RELB, RELA, NFKB2
